fads2 (ZFIN:ZDB-GENE-011212-1)
Organism: Danio rerio
Type: Gene Ontology causal activity model

Annotated activities:
- fads2 acts causally upstream of or within liver development [mutant phenotype: PMID 23813869]